Curated chemical-gene interactions, Comparative Toxicogenomics Database
Organism: Homo sapiens

Interactions in context:
- [Atropine co-treated with the compound co-treated with SR 48968] results in decreased activity of CRH protein (PMID 12906840)

Compound: SR 140333 (MeSH C085215)
